SynGO synapse annotation of SYNJ2
GO-CAM causal activity model. Organism: Homo sapiens.
Rationale: Figure 2: interaction of synaptojanin 2B (SYNJ2) with endocytic SH3 domain-containing proteins. Table 1: summary of synaptojanin interactions with various (endocytic) proteins. Figure 3: Synaptojanin 2B2 has an endophilin-binding motif. Figure 4: describes the phosphoinositide phosphatase activity of Synaptojanin 2B. The Sac1 domain of rat synaptojanin 2 exhibited phosphoinositide phosphatase activity capable of hydrolyzing phosphate from PI(3)P, PI(4)P, and PI(3,5)P2 in vitro. Figure 6: in brain, synaptojanin 2B is localized at nerve terminals. Figure 8: active Rac1 GTPase affects the intracellular localization of synaptojanin 2 isoforms, but not of synaptojanin 1. Authors conclude: "Immunofluorescence showed that synaptojanin 2B is localized at nerve terminals in brain and at the spermatid manchette in testis. Active Rac1 GTPase affects the intracellular localization of synaptojanin 2, but not of synaptojanin 1. These results suggest that synaptojanin 2B has a partially overlapping function with synaptojanin 1 in nerve terminals, with additional roles in neurons and other cells including spermatids." SYNJ2 was shown to be involved in clathrin mediated endocytosis in PMID:12699622 and PMID:11084340.. Experimental description: Figure 1: "Synaptojanin 2 siRNA inhibits protein expression. A-549 cells were transfected with 60 pmoles of the indicated siRNA oligos"

Annotated activities:
1. activity of SYNJ2 [PMID 11498538]
   part of: synaptic vesicle endocytosis [PMID 11498538]

Gene products: SYNJ2